PAX4 (Homo sapiens): relations recorded in Comparative Toxicogenomics Database
Pathway Commons computed the links between genes from records about chemicals. Many just mean that two genes share a chemical or a treatment in the cited papers.

PAX4 is affected by 4,4'-sulfonyldiphenol [PMID 31601247]; 5-aza-2'-deoxycytidine [PMID 16701883]; 5-azacytidine [PMID 18949370]; CGP 52608 [PMID 28238834]; Resveratrol [PMID 23557933]; Vitamin E [PMID 19244175]; aflatoxin B1 [PMID 27153756]; benzo[a]pyrene [PMID 27901495]; sodium arsenite [PMID 28589171].
PAX4 is in a complex with RORA.